# Histidine phosphotransfer protein HptC (hptC, PA0033)

Organism: Pseudomonas aeruginosa PAO1
Location: Unknown
General function: phosphorelay signal transduction system
Specific function: histidine phosphotransfer kinase activity, signal transducer activity

## Gene Ontology
Function: histidine phosphotransfer kinase activity; signal transducer activity
Process: phosphorelay signal transduction system